Relations of Homo sapiens LCE1C in Comparative Toxicogenomics Database, through Pathway Commons

LCE1C is affected by 2,3,7,8-tetrachlorodibenzodioxine [PMID 21835898]; Arsenic [PMID 32525701]; Lactic Acid [PMID 30851411]; Resveratrol [PMID 23557933]; aflatoxin B1 [PMID 27153756]; benzo[a]pyrene [PMID 27901495]; butanal [PMID 26079696]; cadmium atom [PMID 35301059]; diallyl disulfide [PMID 36758788]; disodium selenite [PMID 18175754]; formaldehyde [PMID 28937961]; propanal [PMID 26079696].